Dopaminergic neurogenesis
Bos taurus pathway, WikiPathways WP3196
This pathway was inferred from Homo sapiens pathway WP2855 with a 100.0% conversion rate.
Classified as: dopamine signaling pathway

Converted to human from mouse: http://www.wikipathways.org/index.php/Pathway:WP1498

Steps of the pathway (the order is not curated; it follows the arrows of the diagram):
1. OTX2 leads to WNT1
2. OTX2 leads to SHH
3. OTX2 leads to FGF8
4. OTX2 inhibits NKX2-2
5. WNT1 leads to EN1
6. WNT1 leads to LMX1B
7. WNT1 leads to PITX3
8. WNT1 inhibits SHH
9. EN1 leads to TH
10. LMX1B leads to WNT1
11. PITX3 leads to TH
12. SHH leads to GBX2
13. SHH leads to GLI1
14. SHH leads to GLI2
15. SHH leads to LMX1A
16. SHH leads to MSX1
17. SHH leads to FOXA2
18. SHH leads to STAT3 (dashed line)
19. SHH inhibits NKX2-2
20. GBX2 leads to SHH
21. GBX2 leads to FGF8
22. FGF8 leads to WNT1
23. FGF8 leads to STAT3 (dashed line)
24. STAT3 leads to MSX1
25. STAT3 leads to FOXA2 (dashed line)
26. STAT3 leads to SOX2
27. MSX1 leads to NEUROG2
28. MSX1 inhibits NKX6-1
29. NEUROG2 leads to LMX1B
30. LMX1B leads to EN1
31. LMX1B leads to PITX3
32. FOXA2 leads to EN1
33. FOXA2 leads to LMX1A
34. FOXA2 leads to NR4A2
35. FOXA2 leads to SHH
36. FOXA2 leads to ASCL1
37. FOXA2 leads to NEUROD1
38. FOXA2 inhibits NKX2-2
39. LMX1A leads to MSX1
40. LMX1A leads to NEUROG2
41. NR4A2 leads to CDKN1C
42. CDKN1C inhibits ASCL1
43. GLI1 leads to FOXA2
44. EN2 leads to TH
45. TGFB1 leads to SHH
46. EN1 leads to WNT1
47. OTX2 leads to ASCL1
48. WNT1 leads to FGF8

Also drawn, without a connecting line: ALDH1A1; DDC; SLC6A3; SLC18A2; EN2; RET; Retinoic acid

Gene products (30): NEUROD1, OTX2, CDKN1C, EN2, LMX1B, WNT1, GLI2, NEUROG2, MSX1, DDC, STAT3, ALDH1A1, SLC6A3, EN1, NKX2-2, NR4A2, TH, ASCL1, RET, PITX3, SLC18A2, FGF8, NKX6-1, GBX2, FOXA2, LMX1A, GLI1, SHH, SOX2, TGFB1

Small molecules: Retinoic acid (HMDB0001852)

Diagram labels: Regionalisation; Specification; Differentiation; Maturation